Disease: Crohn disease
KEGG disease H00286
Category: Immune system disease

Crohn disease is a chronic, relapsing inflammatory bowel disease (IBD) characterized by granulomatous inflammation, primarily localized to the terminal ileum. Most patients have involvement of the small intestine, but the other area of gastrointestinal tract may also be affected. In Western populations, over 50% of patients possess NOD2 mutations. Evidence exists that the NOD2 polymorphisms impair NF-kappaB activation and cytokine secretion in response to its ligand. The pathogenesis of Crohn's disease is also attributed to intestinal bacteria that may initiate mucosal inflammation in genetically susceptible individuals. Additional genes associated with the disease are recently being identified.

Genes
* (IBD1) NOD2 (nucleotide binding oligomerization domain containing 2)
* (IBD1) IL6 (interleukin 6)
* (IBD10) ATG16L1 (autophagy related 16 like 1)
* (IBD17) IL23R (interleukin 23 receptor)
* (IBD19) IRGM (immunity related GTPase M)
* (IBD25) IL10RB (interleukin 10 receptor subunit beta)
* (IBD28) IL10RA (interleukin 10 receptor subunit alpha)

Pathogens
* Mycobacterium avium subsp. paratuberculosis
* Escherichia coli (AIEC)

Pathways
* NOD-like receptor signaling pathway (hsa04621)
* Cytokine-cytokine receptor interaction (hsa04060)
* JAK-STAT signaling pathway (hsa04630)
* Inflammatory bowel disease (hsa05321)

Drugs
* Prednisolone sodium phosphate
* Prednisone
* Budesonide
* Infliximab
* Adalimumab
* Certolizumab pegol
* Ustekinumab
* Risankizumab
* Natalizumab
* Vedolizumab

Parent group
* Inflammatory bowel disease (IBD)

Classification
* Human diseases in ICD-11 classification > 13 Diseases of the digestive system > Inflammatory bowel diseases > DD70  Crohn disease

Comment
* The polymorphysm in the TNFSF15 gene contribute to the susceptibility to Crohn's disease in the Japanese.

Cross-references
* ICD-11: DD70
* MeSH: D003424
* OMIM: 266600 611081 612261 612278 612567 613148

References
* Ogura Y et al. A frameshift mutation in NOD2 associated with susceptibility to Crohn's disease. Nature 411:603-6 (2001) doi:10.1038/35079114
* Peltekova VD et al. Functional variants of OCTN cation transporter genes are associated with Crohn disease. Nat Genet 36:471-5 (2004) doi:10.1038/ng1339
* Yamazaki K et al. Single nucleotide polymorphisms in TNFSF15 confer susceptibility to Crohn's disease. Hum Mol Genet 14:3499-506 (2005) doi:10.1093/hmg/ddi379
* Duerr RH et al. A genome-wide association study identifies IL23R as an inflammatory bowel disease gene. Science 314:1461-3 (2006) doi:10.1126/science.1135245
* Hampe J et al. A genome-wide association scan of nonsynonymous SNPs identifies a susceptibility variant for Crohn disease in ATG16L1. Nat Genet 39:207-11 (2007) doi:10.1038/ng1954
* Bull TJ et al. Detection and verification of Mycobacterium avium subsp. paratuberculosis in fresh ileocolonic mucosal biopsy specimens from individuals with and without Crohn's disease. J Clin Microbiol 41:2915-23 (2003) PMID:12843021 [env_factor]
* Abraham C and Cho JH. Inflammatory bowel disease. N Engl J Med 361:2066-78 (2009) PMID:19923578 [drug]
